shikimate degradation II (MetaCyc pathway; reactions matched in BKMS-react)

1. shikimate + NAD+ = 3-dehydroshikimate + NADH + H+
   enzyme: hydroxycyclohexanecarboxylate dehydrogenase (EC 1.1.1.166); quinate/shikimate dehydrogenase (NAD+) (EC 1.1.1.24); shikimate dehydrogenase (NADP+) (EC 1.1.1.25) [Saccharomyces cerevisiae S288C ARO1; Escherichia coli K-12 aroE; Arabidopsis thaliana EMB3004; Bacillus subtilis subsp. subtilis str. 168 aroE]; quinate/shikimate dehydrogenase [NAD(P)+] (EC 1.1.1.282) [Escherichia coli K-12 ydiB]
   note: natural substrates
   ids: KEGG R06847; MetaCyc RXN-11174_WOP,RXN-20484; SABIO-RK 12026,6422; BRENDA BR48020_WOP,BS394992
2. 3-dehydro-shikimate = 3,4-dihydroxybenzoate + H2O
   enzyme: 3-dehydroshikimate dehydratase (EC 4.2.1.118)
   note: natural substrates
   ids: KEGG R01627; MetaCyc DHSHIKIMATE-DEHYDRO-RXN; SABIO-RK 1768; BRENDA BR49127
Gene names in square brackets are Swiss-Prot proteins with that EC number.